Curated chemical-gene interactions, Comparative Toxicogenomics Database
Organism: Saimiri sciureus

Interactions in context:
- [cyclohexyl carbamic acid 3'-carbamoylbiphenyl-3-yl ester results in decreased activity of FAAH protein] which results in decreased degradation of the compound (PMID 26803499)

Effects on cell and tissue processes:
- [Cocaine results in increased behavioral response to cocaine] promotes the reaction [the compound results in increased chemosensory behavior] (PMID 26803499)
- Rimonabant inhibits the reaction [[Cocaine results in increased behavioral response to cocaine] promotes the reaction [the compound results in increased chemosensory behavior]] (PMID 26803499)
- the compound results in increased chemosensory behavior (PMID 26803499)
- [the compound results in increased chemosensory behavior] promotes the reaction [the compound results in increased chemosensory behavior] (PMID 26803499)
- [the compound results in increased chemosensory behavior] promotes the reaction [N-(4-hydroxyphenyl)arachidonylamide results in increased chemosensory behavior] (PMID 26803499)
- [Dronabinol results in increased chemosensory behavior] promotes the reaction [the compound results in increased chemosensory behavior] (PMID 26803499)
- [[N-(2-methyl-3-hydroxyphenyl)-5,8,11,14-eicosatetraenamide results in decreased neurotransmitter reuptake] which results in decreased uptake of and results in increased susceptibility to the compound] which results in increased chemosensory behavior (PMID 26803499)
- N-(4-hydroxyphenyl)arachidonylamide inhibits the reaction [the compound results in increased chemosensory behavior] (PMID 26803499)
- Rimonabant inhibits the reaction [the compound results in increased chemosensory behavior] (PMID 26803499)
- Rimonabant inhibits the reaction [[the compound results in increased chemosensory behavior] promotes the reaction [the compound results in increased chemosensory behavior]] (PMID 26803499)
- Rimonabant inhibits the reaction [[the compound results in increased chemosensory behavior] promotes the reaction [N-(4-hydroxyphenyl)arachidonylamide results in increased chemosensory behavior]] (PMID 26803499)
- Rimonabant inhibits the reaction [[Dronabinol results in increased chemosensory behavior] promotes the reaction [the compound results in increased chemosensory behavior]] (PMID 26803499)
- [N-(2-methyl-3-hydroxyphenyl)-5,8,11,14-eicosatetraenamide results in decreased neurotransmitter reuptake] which results in decreased uptake of and results in increased susceptibility to the compound (PMID 26803499)
- [N-(4-hydroxyphenyl)arachidonylamide results in decreased neurotransmitter reuptake] which results in decreased uptake of and results in increased susceptibility to the compound (PMID 26803499)
- [cyclohexyl carbamic acid 3'-carbamoylbiphenyl-3-yl ester co-treated with the compound] affects psychomotor behavior (PMID 26826191)
- [cyclohexyl carbamic acid 3'-carbamoylbiphenyl-3-yl ester co-treated with the compound] results in decreased short-term memory (PMID 26826191)

Compound: anandamide (MeSH C078814)
